A glycan

## Properties
* Mass: 1114
* Composition: (Gal)3 (GlcNAc)3

Name of this glycan: (Gal)3 (GlcNAc)3
KEGG glycan G06078

## Cross-references
* CCSD
* GlyTouCan: G77750BW
* JCGGDB: JCGG-STR012157
